Organism: Prochlorococcus marinus (strain NATL1A)

Sub-pathway: L-tryptophan from chorismate
Step 2 of 5: Anthranilate phosphoribosyltransferase, gene trpD (NATL1_09271), UniProt A2C1X5, EC 2.4.2.18
  N-(5-phospho-beta-D-ribosyl)anthranilate + diphosphate = 5-phospho-alpha-D-ribose 1-diphosphate + anthranilate [RHEA:11768]
  Cofactors: Mg(2+)
  Function: Catalyzes the transfer of the phosphoribosyl group of 5-phosphorylribose-1-pyrophosphate (PRPP) to anthranilate to yield N-(5'-phosphoribosyl)-anthranilate (PRA).
  Evidence for the pathway: by sequence model
Step 4 of 5: Indole-3-glycerol phosphate synthase, gene trpC (NATL1_17161), UniProt A2C462, EC 4.1.1.48
  1-(2-carboxyphenylamino)-1-deoxy-D-ribulose 5-phosphate + H(+) = (1S,2R)-1-C-(indol-3-yl)glycerol 3-phosphate + CO2 + H2O [RHEA:23476]
  Evidence for the pathway: by sequence model
Step 5 of 5: Tryptophan synthase alpha chain, gene trpA (NATL1_06271), UniProt A2C129, EC 4.2.1.20
  (1S,2R)-1-C-(indol-3-yl)glycerol 3-phosphate + L-serine = D-glyceraldehyde 3-phosphate + L-tryptophan + H2O [RHEA:10532]
  Function: The alpha subunit is responsible for the aldol cleavage of indoleglycerol phosphate to indole and glyceraldehyde 3-phosphate.
  Evidence for the pathway: by sequence model
Step 5 of 5: Tryptophan synthase beta chain, gene trpB (NATL1_02381), UniProt A2BZZ2, EC 4.2.1.20
  (1S,2R)-1-C-(indol-3-yl)glycerol 3-phosphate + L-serine = D-glyceraldehyde 3-phosphate + L-tryptophan + H2O [RHEA:10532]
  Cofactors: pyridoxal 5'-phosphate
  Function: The beta subunit is responsible for the synthesis of L-tryptophan from indole and L-serine.
  Evidence for the pathway: by sequence model

Pathway: L-tryptophan biosynthesis (amino-acid biosynthesis) in Prochlorococcus marinus (strain NATL1A).
